Organism: Homo sapiens

Regulation collected from pathway and interaction resources:
- AR (Androgen receptor) regulates transcription of [this gene product] [HTRIdb; PMID 20610535]
- Transcription factors without a cited paper, each regulates transcription of [this gene product]: MYC [ENCODE-proximal, HOCOMOCO, JASPAR, RegNetwork, TRED, DoRothEA confidence C]
- Binding partners, no direction known: CDC73 [HuRI, IntAct; PMID 21900206, 32296183]; HSF2 [HINT, HPRD, HuRI, IntAct; PMID 33961781, 9651507, 32296183]; [this gene product] [HINT, Lit-BM-17; PMID 21675959, 34326328, 34373645, 36949045]; L3MBTL3 [HINT, HuRI; PMID 33961781]; RNF135 [HINT, HuRI, IntAct; PMID 33961781, 32296183]; SETDB1 [HINT, HuRI; PMID 33961781]

Intercellular roles and location: intracellular

Target: HSF2BP
Identifier: O75031
Protein name: Heat shock factor 2-binding protein